Curated chemical-gene interactions, Comparative Toxicogenomics Database
Organism: Gallus gallus

The compound results in increased expression of protein:
- HMOX1, ZAP70 (PMID 11768235)

The compound results in increased expression of mRNA:
- HMOX1 (PMID 10600159)

Interactions in context:
- Acetylcysteine inhibits the reaction [the compound results in increased expression of HMOX1 mRNA] (PMID 10600159)
- Cycloheximide inhibits the reaction [the compound results in increased expression of HMOX1 mRNA] (PMID 11768235)
- Cysteine metabolite inhibits the reaction [the compound results in increased expression of HMOX1 mRNA] (PMID 11768235)
- Dimercaprol inhibits the reaction [the compound results in increased expression of HMOX1 mRNA] (PMID 11768235)
- Dithiothreitol inhibits the reaction [the compound results in increased expression of HMOX1 mRNA] (PMID 11768235)
- Emetine inhibits the reaction [the compound results in increased expression of HMOX1 mRNA] (PMID 11768235)
- Genistein inhibits the reaction [the compound results in increased expression of HMOX1 mRNA] (PMID 11768235)
- Mercaptoethanol inhibits the reaction [the compound results in increased expression of HMOX1 mRNA] (PMID 11768235)
- Puromycin inhibits the reaction [the compound results in increased expression of HMOX1 mRNA] (PMID 11768235)
- the compound inhibits the reaction [PRSS1 protein results in decreased phosphorylation of and results in increased activity of SRC protein] (PMID 11035913)

Compound: oxophenylarsine (MeSH C029341)
